RRAS (Homo sapiens): relations recorded in PhosphoSitePlus

RRAS has its phosphorylation controlled by EPHB2 [PMID 10570155, 11682467, 16522685]; MAPK3 [PMID 20068231, 21712546, 23312004, 24275569, 25159151, 27086924]; SRC [PMID 10570155, 11682467, 16522685].
RRAS has its state changed by SRC [PMID 1708307, 7997267, 8125934, 8316840, 8903320, 9032297 and 29 more].